# 3-phenylpropionate/trans-cinnamate dioxygenase subunit beta
KEGG ortholog K05709
Symbol: hcaF, hcaA2
EC: 1.14.12.19

## Reactions catalysed
- Phenylpropanoate + Oxygen + NADH + H+ <=> cis-3-(Carboxy-ethyl)-3,5-cyclo-hexadiene-1,2-diol + NAD+ (R06782)
- trans-Cinnamate + Oxygen + NADH + H+ <=> cis-3-(3-Carboxyethenyl)-3,5-cyclohexadiene-1,2-diol + NAD+ (R06783)

## Pathways
- Phenylalanine metabolism (map00360)
- Metabolic pathways (map01100)
- Microbial metabolism in diverse environments (map01120)
- Degradation of aromatic compounds (map01220)

## Modules
- Trans-cinnamate degradation, trans-cinnamate => acetyl-CoA (M00545)

## Functional classification
- Enzymes > 1. Oxidoreductases > 1.14  Acting on paired donors, with incorporation or reduction of molecular oxygen > 1.14.12  With NADH or NADPH as one donor, and incorporation of two atoms of oxygen into the other donor > 1.14.12.19  3-phenylpropanoate dioxygenase
- Dioxygenases [br01602.html] > Dioxygenases in aromatic ring cleavage

## Genes in model organisms
- Escherichia coli K-12 MG1655: hcaF

## Cross-references
- COG: COG5517
- GO: 0008695

## References
- Diaz E et al. Characterization of the hca cluster encoding the dioxygenolytic pathway for initial catabolism of 3-phenylpropionic acid in Escherichia coli K-12. J Bacteriol 180:2915-23 (1998) PMID:9603882
